Drug metabolism - other enzymes in an organism that the file does not name
Subsystem of OptFlux repository model iCyp752, a genome-scale metabolic model of an organism that the file does not name. It holds 1 reaction and 1 gene.
The model file names no subsystems; reactions are grouped by the subsystem or pathway that their identifiers have in BiGG, VMH, KEGG or MetaCyc, so a group may be only a fragment of its pathway.

- ATP + 5-Fluorouridine <=> ADP + 5-Fluorouridine monophosphate in the cytosol. ATP:5-fluorouridine 5'-phosphotransferase (EC 2.7.1.48), encoded by PCC8801_0464.